Organism: Drosophila melanogaster

Ligands in cell-cell communication lists:
- hh (Protein hedgehog): listed by FlyPhoneDB, FlyPhoneDB2; other; high rank; annotation
- BthD (Selenoprotein BthD): listed by FlyPhoneDB2; other; low rank; prediction
- PGRP-SC2 (Peptidoglycan-recognition protein SC2): listed by FlyPhoneDB2; other; low rank; prediction
- upd2: listed by FlyPhoneDB2; other; low rank; prediction

Receptor: ihog
Protein name: Interference hedgehog